FGF8: pathway-derived functional interactions
Reactome functional interaction network. Organism: Homo sapiens.

FGF8 acts on [activation, catalysis] HRAS, KRAS, NRAS.
FGF8 acts on [catalysis, same complex, shared input] RPS27A, UBA52, UBB, UBC.
FGF8 acts on and is acted on by [activation, catalysis, shared input] FGF2.
FGF8 acts on and is acted on by [catalysis, same complex, shared input] FGFR2, FGFR3, FGFR4, FRS2.
FGF8 acts on and is acted on by [catalysis, shared input] FGF1, FGF10, FGF16, FGF17, FGF18, FGF19, FGF20, FGF22, FGF23, FGF3, FGF4, FGF5, FGF6, FGF7, FGF9, KLB.
FGF8 acts on and is inhibited (-) by [activation, inhibition] TBX6.
FGF8 acts on and is inhibited (-) by [catalysis, inhibition, same complex, shared input] FGFR1.
FGF8 is acted on by [activation] GIPC1, IL1RAP, IL1RL1, IL33, IRAK1, IRAK4, MYD88, TGFBR3, TRAF6.
FGF8 is acted on by [catalysis] MAPK1, MAPK3.
FGF8 is acted on by [expression control] AR.
FGF8 is functionally linked, without direction, to [activation, inhibition] ANOS1.
FGF8 is functionally linked, without direction, to [same complex, shared input] CBL, FGFRL1, FLRT1, FLRT2, FLRT3, FRS3, GAB1, GRB2, PIK3CA, PIK3R1, PLCG1, PTPN11, SHC1, SOS1.
FGF8 is functionally linked, without direction, to [same complex] PIK3CB, PIK3R2.
FGF8 is functionally linked, without direction, to [same reaction] WNT3A.